Relations between molecules in a Homo sapiens pathway from PathBank.
The pairs below are inferred automatically from reactions and complexes. Any citations are for those, not for the pair itself.

- ACAT1 catalyses a step that precedes the step catalysed by ACAT2 [PMID 5725512, 15733928, 17371050]; HMGCS2 [PMID 676035, 3709573, 5725512, 7893153, 11479731, 17371050].
- ACAT2 catalyses a step that precedes the step catalysed by ACAT1 [PMID 5725512, 15733928, 17371050]; HMGCS2 [PMID 1358203, 7893153, 15733928].
- CYP51A1 catalyses a step that precedes the step catalysed by TM7SF2 [PMID 2007571, 3771545, 8619637, 11969204, 12618959, 16784888 and 1 more].
- DHCR24 catalyses a step that precedes the step catalysed by CYP51A1, MSMO1; EBP [PMID 10391218, 10391219, 11519011, 14404284, 17984220, 19520779 and 2 more]; SC5D [PMID 3037232, 10344195, 10786622, 11519011, 12189593, 17984220 and 2 more].
- EBP catalyses a step that precedes the step catalysed by DHCR24 [PMID 3037232, 9894009, 10391219, 11519011, 12133002, 17984220 and 2 more]; SC5D [PMID 2422166, 3997841, 9291139, 9894009, 10344195, 10391218 and 8 more].
- FDFT1 catalyses a step that precedes the step catalysed by SQLE [PMID 7864626, 10666321, 10896663].
- FDPS catalyses a step that precedes the step catalysed by GGPS1 [PMID 7295734, 9741684, 10026212, 16684881, 16698791, 33246356].
- GGPS1 catalyses a step that precedes the step catalysed by FDPS [PMID 7295734, 9741684, 10026212, 16684881, 16698791, 33246356].
- HMGCS2 catalyses a step that precedes the step catalysed by ACAT1 [PMID 676035, 3709573, 5725512, 7893153, 11479731, 17371050]; ACAT2 [PMID 1358203, 7893153, 15733928].
- LSS catalyses a step that precedes the step catalysed by CYP51A1 [PMID 2007571, 3771545, 5918048, 8593458, 8619637, 11969204 and 2 more]; DHCR24 [PMID 1577721, 3356951, 3746668, 5918048, 8593458, 14404284 and 3 more].
- MSMO1 catalyses a step that precedes the step catalysed by NSDHL [PMID 240818, 4401584, 7228857, 8663358, 10710235, 12829805 and 1 more].
- MVD catalyses a step that precedes the step catalysed by FDPS [PMID 7295734, 8188698, 8626466, 9741684, 10026212, 16684881 and 2 more]; GGPS1 [PMID 6833883, 8626466, 9741684, 10026212, 16684881, 16698791 and 6 more].
- NSDHL catalyses a step that precedes the step catalysed by HSD17B7 [PMID 4401584, 10710235, 11969204, 12829805, 14506130].
- SC5D catalyses a step that precedes the step catalysed by DHCR24, EBP.
- SQLE catalyses a step that precedes the step catalysed by LSS [PMID 5918048, 8593458, 10666321, 14766201].
- TM7SF2 catalyses a step that precedes the step catalysed by DHCR24; MSMO1 [PMID 16784888].
- 4a-Carboxy-4b-methyl-5a-cholesta-8,24-dien-3b-ol is consumed under control of NSDHL.
- Coenzyme A is consumed under control of ACAT1, ACAT2.
- Each of acetoacetyl-CoA, acetyl-CoA is consumed under control of ACAT1, ACAT2, HMGCS2.
- water is consumed under control of HMGCS2.
- squalene is consumed under control of SQLE [PMID 10666321].
- (S)-2,3-epoxysqualene is consumed under control of LSS [PMID 5918048, 8593458, 14766201, 17925399, 17925400, 18830876 and 1 more].
- (3S)-3-hydroxy-3-methylglutaryl-CoA is consumed under control of HMGCR [PMID 2991281, 6833883, 17015489, 18216769].
- hexadecanoic acid is consumed under control of LIPA, SOAT1.
- (R)-5-diphosphomevalonic acid is consumed under control of MVD [PMID 6833883, 8188698, 8626466, 17015489, 18216769].
- prenyl diphosphate is consumed under control of FDPS, GGPS1 [PMID 9741684, 10026212, 16684881, 33246356]; IDI1.
- cholesterol is consumed under control of DHCR24, LIPA; SOAT1 [PMID 8049197, 8407899, 9020103, 9756920, 9857049, 10438503 and 4 more].
- 5alpha-cholesta-7,24-dien-3beta-ol is consumed under control of DHCR24 [PMID 3037232, 11519011, 17984220, 19520779, 19520780].
- lanosterol is consumed under control of CYP51A1 [PMID 2007571, 3771545, 8619637, 11969204, 18694951, 20149798]; DHCR24 [PMID 1577721, 3356951, 3746668, 14404284, 23050906, 24095826].
- isopentenyl diphosphate is consumed under control of FDPS, GGPS1, IDI1.
- 5alpha-cholest-7-en-3beta-ol is consumed under control of DHCR24; EBP [PMID 11111101]; SC5D [PMID 10344195, 10786622, 12189593, 12812989, 14404284, 26114596].
- geranyl diphosphate is consumed under control of FDPS, GGPS1 [PMID 9741684, 10026212, 16684881].
- 2-trans,6-trans-farnesyl diphosphate is consumed under control of FDFT1.
- (R)-5-phosphomevalonic acid is consumed under control of PMVK.
- desmosterol is consumed under control of DHCR24 [PMID 6833883, 11519011, 17015489, 17984220, 18216769, 19520779 and 2 more].
- cholesta-5,7-dien-3beta-ol is consumed under control of DHCR24, EBP, SC5D.
- 4,4-dimethyl-5alpha-cholesta-8,14,24-trien-3beta-ol is consumed under control of TM7SF2 [PMID 12618959, 16784888].
- zymosterol is consumed under control of DHCR24 [PMID 11519011, 14404284, 17984220, 19520779, 19520780, 26114596]; EBP [PMID 2422166, 9894009, 10391218, 10391219, 12133002].
- 14-demethyllanosterol is consumed under control of DHCR24, MSMO1.
- mevalonic acid is consumed under control of MVK [PMID 9392419].
- Each of 7-dehydrodesmosterol, 24,25-dihydrolanosterol is consumed under control of DHCR24.
- 3-Keto-4-methylzymosterol is consumed under control of HSD17B7.
- 4a-Carboxy-4b-methyl-5a-cholesta-8,24-dien-3b-ol is used to produce 3-Keto-4-methylzymosterol.
- Coenzyme A is used to produce acetyl-CoA.
- acetoacetyl-CoA is used to produce (3S)-3-hydroxy-3-methylglutaryl-CoA, Coenzyme A, acetyl-CoA.
- acetyl-CoA is used to produce (3S)-3-hydroxy-3-methylglutaryl-CoA, Coenzyme A, acetoacetyl-CoA.
- water is used to produce (3S)-3-hydroxy-3-methylglutaryl-CoA, Coenzyme A.
- squalene is used to produce (S)-2,3-epoxysqualene [PMID 1964954, 10666321].
- (S)-2,3-epoxysqualene is used to produce lanosterol [PMID 5918048, 8593458, 14766201, 17925399, 17925400, 18830876 and 1 more].
- (3S)-3-hydroxy-3-methylglutaryl-CoA is used to produce Coenzyme A, mevalonic acid.
- hexadecanoic acid is used to produce cholesteryl ester, water.
- (R)-5-diphosphomevalonic acid is used to produce isopentenyl diphosphate.
- prenyl diphosphate is used to produce isopentenyl diphosphate; geranyl diphosphate [PMID 9741684, 10026212, 16684881, 33246356].
- cholesterol is used to produce water; cholesteryl ester [PMID 4335615, 4340992, 8049197, 8407899, 9756920, 9829992 and 7 more]; desmosterol [PMID 11111101].
- 5alpha-cholesta-7,24-dien-3beta-ol is used to produce 5alpha-cholest-7-en-3beta-ol [PMID 7946524, 17984220, 19520779, 19520780]; 7-dehydrodesmosterol [PMID 3997841, 10344195, 12189593, 12812989].
- lanosterol is used to produce 4,4-dimethyl-5alpha-cholesta-8,14,24-trien-3beta-ol [PMID 2007571, 3771545, 7946524, 8619637, 10405341, 11111101 and 2 more]; 24,25-dihydrolanosterol [PMID 14404284, 23050906, 24095826]; formic acid.
- isopentenyl diphosphate is used to produce 2-trans,6-trans-farnesyl diphosphate, geranyl diphosphate, prenyl diphosphate.
- 5alpha-cholest-7-en-3beta-ol is used to produce 5alpha-cholesta-7,24-dien-3beta-ol [PMID 7946524]; 5alpha-cholest-8-en-3beta-ol [PMID 4475632, 5810070, 11111101, 12133002]; cholesta-5,7-dien-3beta-ol [PMID 10344195, 12189593, 12812989, 14404284, 26114596].
- geranyl diphosphate is used to produce 2-trans,6-trans-farnesyl diphosphate.
- 2-trans,6-trans-farnesyl diphosphate is used to produce squalene.
- (R)-5-phosphomevalonic acid is used to produce (R)-5-diphosphomevalonic acid.
- desmosterol is used to produce cholesterol [PMID 6833883, 11111101, 11519011, 17015489, 17984220, 18216769 and 2 more].
- cholesta-5,7-dien-3beta-ol is used to produce 5alpha-cholest-7-en-3beta-ol, 7-dehydrodesmosterol, 8-Dehydrocholesterol, calciol; cholesterol [PMID 9465114, 14404284, 15670717, 26114596].
- 4,4-dimethyl-5alpha-cholesta-8,14,24-trien-3beta-ol is used to produce 14-demethyllanosterol [PMID 7946524, 9878250, 11969204, 12618959, 16784888].
- zymosterol is used to produce 5alpha-cholesta-7,24-dien-3beta-ol [PMID 2422166, 10391218, 10391219]; 5alpha-cholest-8-en-3beta-ol [PMID 9291139, 9638657, 11519011, 12162789, 14404284, 17984220 and 3 more].
- 14-demethyllanosterol is used to produce 4a-Carboxy-4b-methyl-5a-cholesta-8,24-dien-3b-ol [PMID 6299366, 7430141, 14653780]; 4,4-Dimethyl-5a-cholesta-8-en-3b-ol.
- 4alpha-methylzymosterol is used to produce zymosterol [PMID 11108725].
- mevalonic acid is used to produce (R)-5-phosphomevalonic acid.
- 7-dehydrodesmosterol is used to produce desmosterol [PMID 9465114, 10329655, 11111101]; cholesta-5,7-dien-3beta-ol.
- 24,25-dihydrolanosterol is used to produce lanosterol.
- 3-Keto-4-methylzymosterol is used to produce 4alpha-methylzymosterol.
- Each of ACAT1, ACAT2 controls production of Coenzyme A, acetoacetyl-CoA, acetyl-CoA.
- CYP51A1 controls production of 4,4-dimethyl-5alpha-cholesta-8,14,24-trien-3beta-ol [PMID 2007571, 3771545, 8619637, 11969204, 20149798]; formic acid.
- DHCR24 controls production of 4,4-Dimethyl-5a-cholesta-8-en-3b-ol, 5alpha-cholesta-7,24-dien-3beta-ol, 7-dehydrodesmosterol, cholesta-5,7-dien-3beta-ol, desmosterol, lanosterol; cholesterol [PMID 6833883, 11519011, 17015489, 17984220, 18216769, 19520779 and 2 more]; 5alpha-cholest-8-en-3beta-ol [PMID 11519011, 14404284, 17984220, 19520779, 19520780, 26114596]; 5alpha-cholest-7-en-3beta-ol [PMID 3037232, 11519011, 17984220, 19520779, 19520780]; 24,25-dihydrolanosterol [PMID 1577721, 3356951, 3746668, 14404284, 23050906, 24095826].
- EBP controls production of cholesterol; 5alpha-cholesta-7,24-dien-3beta-ol [PMID 2422166, 9894009, 10391218, 10391219, 12133002]; 5alpha-cholest-8-en-3beta-ol [PMID 11111101].
- FDFT1 controls production of squalene [PMID 1318747, 7864626, 10896663].
- Each of FDPS, GGPS1 controls production of geranyl diphosphate [PMID 9741684, 10026212, 16684881, 33246356]; 2-trans,6-trans-farnesyl diphosphate.
- HMGCR controls production of Coenzyme A, mevalonic acid.
- HMGCS2 controls production of Coenzyme A; (3S)-3-hydroxy-3-methylglutaryl-CoA [PMID 1358203, 7893153, 11479731].
- HSD17B7 controls production of 4alpha-methylzymosterol [PMID 12829805].
- IDI1 controls production of prenyl diphosphate [PMID 8806705]; isopentenyl diphosphate.
- LIPA controls production of cholesteryl ester, water.
- LSS controls production of lanosterol [PMID 5918048, 8593458, 14766201, 17925399, 17925400, 18830876 and 1 more].
- MSMO1 controls production of 4a-Carboxy-4b-methyl-5a-cholesta-8,24-dien-3b-ol.
- MVD controls production of isopentenyl diphosphate.
- MVK controls production of (R)-5-phosphomevalonic acid.
- NSDHL controls production of 3-Keto-4-methylzymosterol.
- PMVK controls production of (R)-5-diphosphomevalonic acid [PMID 6833883, 11111079, 14729858, 16519518, 17015489, 18216769].
- SC5D controls production of 5alpha-cholest-7-en-3beta-ol; cholesta-5,7-dien-3beta-ol [PMID 10344195, 10786622, 12189593, 12812989, 14404284, 26114596].
- SOAT1 controls production of water; cholesteryl ester [PMID 8049197, 8407899, 9756920, 10438503, 11584272, 15850387 and 2 more].
- SQLE controls production of (S)-2,3-epoxysqualene [PMID 10666321].
- TM7SF2 controls production of 14-demethyllanosterol [PMID 12618959, 16784888].
- Coenzyme A reacts with acetoacetyl-CoA.
- acetoacetyl-CoA reacts with acetyl-CoA, water.
- acetyl-CoA reacts with water.
- hexadecanoic acid reacts with cholesterol.
- prenyl diphosphate reacts with isopentenyl diphosphate.
- isopentenyl diphosphate reacts with geranyl diphosphate.

Genes (23): ACAT1, ACAT2, CYP51A1, DHCR24, EBP, FDFT1, FDPS, GGPS1, HMGCR, HMGCS2, HSD17B7, IDI1, LIPA, LSS, MSMO1, MVD, MVK, NSDHL, PMVK, SC5D, SOAT1, SQLE, TM7SF2
Small molecules (35): (3S)-3-hydroxy-3-methylglutaryl-CoA; (R)-5-diphosphomevalonic acid; (R)-5-phosphomevalonic acid; (S)-2,3-epoxysqualene; 14-demethyllanosterol; 2-trans,6-trans-farnesyl diphosphate; 24,25-dihydrolanosterol; 3-Keto-4-methylzymosterol; 4,4-Dimethyl-5a-cholesta-8-en-3b-ol; 4,4-dimethyl-5alpha-cholesta-8,14,24-trien-3beta-ol; 4a-Carboxy-4b-methyl-5a-cholesta-8,24-dien-3b-ol; 4alpha-methylzymosterol; 5alpha-cholest-7-en-3beta-ol; 5alpha-cholest-8-en-3beta-ol; 5alpha-cholesta-7,24-dien-3beta-ol; 7-dehydrodesmosterol; 8-Dehydrocholesterol; Coenzyme A; acetoacetyl-CoA; acetyl-CoA; calciol; cholesta-5,7-dien-3beta-ol; cholesterol; cholesteryl ester; desmosterol; formic acid; geranyl diphosphate; hexadecanoic acid; isopentenyl diphosphate; lanosterol; mevalonic acid; prenyl diphosphate; squalene; water; zymosterol

Pathway: Cholesteryl Ester Storage Disease